Possible Homo sapiens genes, matched automatically to the figure's text: PTEN, PDK1, UCA1, SOX6, TSC2, TSC1, RHEB, PTPRJ, TGFBR3

Caption: miRNA interactions in pheochromocytoma: Transmembrane tyrosine kinase receptor activation is the first step in the mTOR signaling pathway; thunderbolt represents activation of mTOR pathway in pheochromocytoma; P indicates phosphorylation sites; blunt-head lines indicate inhibition; faded arrows indicate downstream activation; solid arrows indicate direct activation; right-angle arrow indicates gene expression. Abbreviations: BSN-AS2: long non-coding RNA BSN-AS2; OS: overall survival; PTPRJ: receptor-type tyrosine-protein phosphatase eta; TGFBR3: transforming growth factor beta receptor 3; PI3K: phosphoinositide 3-kinase; PTEN: phosphatase and tensin homolog; PDK1: phosphoinositide-dependent kinase 1; AKT1: a serine/threonine protein kinase; TSC1/2: tuberous sclerosis complex subunit 1; Rheb: Ras homolog enriched in brain; GTP: guanosine triphosphate; GDP: guanosine diphosphate; mTROC1: mammalian target of rapamycin complex 1; rapamycin: mTOR inhibitor; UCA1: long non-coding RNA urothelial cancer associated 1; SOX6: SRY (sex determining region Y)-box 6; HIF-1 α/β: hypoxia inducible factor 1 subunit α/β; HRE: hypoxia response element; PC-12: pheochromocytoma 12 cell line, OS: overall survival. Note that miR-18 mediated down-regulation of HIF-1α has only been established in lung cancer stem-like cells, choroidal endothelial cells, and in breast cancer xenograft model and not yet in pheochromocytoma cells.
Paper: MicroRNAs, Long Non-Coding RNAs, and Circular RNAs: Potential Biomarkers and Therapeutic Targets in Pheochromocytoma/Paraganglioma. Peter Istvan Turai, et al. Cancers (Basel). 2021 Apr;13(7):1522. PMC8036642, F3
Pathway figure: MicroRNAs, Long Non-Coding RNAs, and Circular RNAs: Potential Biomarkers and Therapeutic Targets in Pheochromocytoma/Paraganglioma
